methylmalonyl-CoA + hexadecanoyl-CoA + malonyl-CoA + 2 H(+) = 4-hydroxy-5-methyl-6-pentadecylpyran-2-one + 2 CO2 + 3 CoA
Rhea reaction RHEA:44296

Participants:
- methylmalonyl-CoA [methylmalonyl-CoA(5−)]: CHEBI:59916; formula C25H35N7O19P3S, charge -5; SMILES CC(C(=O)[O-])C(=O)SCCNC(=O)CCNC(=O)[C@H](O)C(C)(C)COP(=O)([O-])OP(=O)([O-])OC[C@H]1O[C@@H](n2cnc3c(N)ncnc32)[C@H](O)[C@@H]1OP(=O)([O-])[O-]
- hexadecanoyl-CoA [palmitoyl-CoA(4−)]: CHEBI:57379; formula C37H62N7O17P3S, charge -4; SMILES CCCCCCCCCCCCCCCC(=O)SCCNC(=O)CCNC(=O)[C@H](O)C(C)(C)COP(=O)([O-])OP(=O)([O-])OC[C@H]1O[C@@H](n2cnc3c(N)ncnc32)[C@H](O)[C@@H]1OP(=O)([O-])[O-]
- malonyl-CoA [malonyl-CoA(5−)]: CHEBI:57384; formula C24H33N7O19P3S, charge -5; SMILES CC(C)(COP(=O)([O-])OP(=O)([O-])OC[C@H]1O[C@@H](n2cnc3c(N)ncnc32)[C@H](O)[C@@H]1OP(=O)([O-])[O-])[C@@H](O)C(=O)NCCC(=O)NCCSC(=O)CC(=O)[O-]
- 2 x H(+) [hydron]: CHEBI:15378; formula H, charge 1; SMILES [H+]
- 4-hydroxy-5-methyl-6-pentadecylpyran-2-one: CHEBI:84253; formula C21H36O3, charge 0; SMILES CCCCCCCCCCCCCCCc1oc(=O)cc(O)c1C
- 2 x CO2 [carbon dioxide]: CHEBI:16526; formula CO2, charge 0; SMILES O=C=O
- 3 x CoA [coenzyme A(4−)]: CHEBI:57287; formula C21H32N7O16P3S, charge -4; SMILES CC(C)(COP(=O)([O-])OP(=O)([O-])OC[C@H]1O[C@@H](n2cnc3c(N)ncnc32)[C@H](O)[C@@H]1OP(=O)([O-])[O-])[C@@H](O)C(=O)NCCC(=O)NCCS
Reaction SMILES (left to right): CC(C(=O)[O-])C(=O)SCCNC(=O)CCNC(=O)[C@H](O)C(C)(C)COP(=O)([O-])OP(=O)([O-])OC[C@H]1O[C@@H](N2C=NC3=C2N=CN=C3N)[C@H](O)[C@@H]1OP(=O)([O-])[O-].CCCCCCCCCCCCCCCC(=O)SCCNC(=O)CCNC(=O)[C@H](O)C(C)(C)COP(=O)([O-])OP(=O)([O-])OC[C@H]1O[C@@H](N2C=NC3=C2N=CN=C3N)[C@H](O)[C@@H]1OP(=O)([O-])[O-].CC(C)(COP(=O)([O-])OP(=O)([O-])OC[C@H]1O[C@@H](N2C=NC3=C2N=CN=C3N)[C@H](O)[C@@H]1OP(=O)([O-])[O-])[C@@H](O)C(=O)NCCC(=O)NCCSC(=O)CC(=O)[O-].[H+].[H+]>>CCCCCCCCCCCCCCCC1=C(C)C(O)=CC(=O)O1.O=C=O.O=C=O.CC(C)(COP(=O)([O-])OP(=O)([O-])OC[C@H]1O[C@@H](N2C=NC3=C2N=CN=C3N)[C@H](O)[C@@H]1OP(=O)([O-])[O-])[C@@H](O)C(=O)NCCC(=O)NCCS.CC(C)(COP(=O)([O-])OP(=O)([O-])OC[C@H]1O[C@@H](N2C=NC3=C2N=CN=C3N)[C@H](O)[C@@H]1OP(=O)([O-])[O-])[C@@H](O)C(=O)NCCC(=O)NCCS.CC(C)(COP(=O)([O-])OP(=O)([O-])OC[C@H]1O[C@@H](N2C=NC3=C2N=CN=C3N)[C@H](O)[C@@H]1OP(=O)([O-])[O-])[C@@H](O)C(=O)NCCC(=O)NCCS
Status: approved, chemically balanced.

Enzymes curated in Swiss-Prot (1 proteins, 1 organisms):
- Mycobacterium tuberculosis (strain ATCC 25618 / H37Rv): pks11, Methyl-branched alkylpyrone synthesis polyketide synthase-like Pks11 (P9WPF3; physiological direction left-to-right; experimental; PMID:23615910)

Literature: PMID:23615910
